Cross talk of Na+ and Ca2+signalling between the cell membrane and the mitochondria.Influx of Ca2+ into cells is mediated by multiple cell membrane pathways
Crosslink between calcium and sodium signalling. Alexei Verkhratsky, et al. Exp Physiol. 2018 Feb 1;103(2):157-169. PMC6813793, F3

Cross talk of Na+ and Ca2+signalling between the cell membrane and the mitochondria.Influx of Ca2+ into cells is mediated by multiple cell membrane pathways. Among them are store operated Ca2+pathway (SOCE), L-type voltage-gated Ca2+ channel (LVGCC) and the cationic channel TRPV1. It is followed by rapid Ca2+ influx into the mitochondria by the mitochondrial Ca2+ uniporter MCU. Dynamic complexation of MCU with EMRE MICU1 and MICU2 control the affinity ad intensity of Ca2+ influx via MCU. Mitochondrial Ca2+ influx by MCU is followed by a ~100 fold slower Ca2+ efflux through the rate limiting mitochondrial Na+/Ca2+ exchanger NCLX.The removal of mitochondrial Ca2+ by NCLX is upregulated by (i) mitochondrial Ca2+ rise triggered by MCU and (ii) by cytosolic Na+ rise mediated by TRP channels or by the voltage sensitive Na+ channel Nav. Because of the low affinity of NCLX to cytosolic Na+ cytosolic Na+ influx is essential for its activation. This Ca2+ and Na+signalling between the cell membrane and mitochondria are linked to multiple physiological processes ranging from insulin secretion to pain sensation. Impaired mitochondrial MCU or NCLX activity leads to mitochondrial Ca2+ overload a major cause for ischemic or neurodegenerative induced damage.

Candidate Homo sapiens genes, from OCR of the figure and alias matching: TRPV1, TRPC6, MCU, MICU1
